Text mining of the figure suggests these Homo sapiens genes: ATP8A2, HK2, KCNA5, KIF2A, KLK2, HOOK2, WDTC1, PFKM, TPI1, PHKA2, LDHA, LDHB, LDHC, H1-0, H1-1, H1-2, H1-3, H1-4, H1-5, H1-6, H1-7, H1-8, H1-10, H2AB1, H2AJ, H2AZ2, H2AX, MACROH2A1, MACROH2A2, H2AZ1, H2AC1, H2AC6, H2AC7, H2AC12, H2AC14, H2AC21, H2AC20, H2AC25, H2BC1, H2BC3, H2BC5, H2BC9, H2BC11, H2BC12, H2BC13, H2BC14, H2BC15, H2BC17, H2BC18, H2BC19P, H2BC20P, H2BC21, H2BC26, H2BC12L, H2BW2, H2BW1, H3-4, H3-5, H4C7

Caption: Lactate metabolism and lactylation in cells. Lactate is produced from the decomposition of glycolysis in the cytoplasm. In one pathway, pyruvate, produced during glycolysis, enters the mitochondria and is metabolized through the tricarboxylic acid cycle. In the other pathway, pyruvate produced by glycolysis is converted to lactate by the action of lactate dehydrogenase. Lactate is also the precursor of gluconeogenesis. Histones and nonhistone proteins are lactylated by lactyl-CoA, which is derived from lactate. In septic conditions, an increase in lactate is associated with mitochondrial dysfunction, systemic inflammation, decreased tissue perfusion, and liver dysfunction. (by figdraw.com)
Paper: Epigenetic Modulation by Lactylation in Sepsis: Linking Metabolism to Immune Dysfunction. Yinghong Chen, et al. J Inflamm Res. 2025;18(NA). PMC12151073, F1
Pathway figure: Lactate metabolism and lactylation in cells
